Type: protein
Organism: Homo sapiens

Targets:
1. [this protein] up-regulates AMFR by binding. PMID 12527360
2. [this protein] up-regulates the quantity of β-D-fructose 6-phosphate (small molecule) by chemical modification. PMID 16051738
3. [this protein] down-regulates the quantity of alpha-D-glucose 6-phosphate(2-) (small molecule) by chemical modification. PMID 16051738

Regulator: GPI
Identifier: P06744
Protein name: Glucose-6-phosphate isomerase